Automatic matches of the figure's words to Homo sapiens gene names (unchecked): DDX41, HNRNPA2B1, IRF3, DHX9, MAVS, TBK1, TLR9, MYD88, IRAK4, IRAK1, TRAF6, TRAF3, DHX36, IRF7, JMJD6, TNF

Caption: Intracellular DNA sensors involved in the activation of IFN signaling and the NF-κB pathway. The cGAS/STING pathway is a major cytosolic dsDNA-sensing pathway. Upon viral infection, cGAS dimerizes and binds to two dsDNA strands, which induces a conformational change allowing the synthesis of cGAMP from GTP and ATP. cGAMP binds to STING and recruits TBK1 to activate IRF3 for type I IFN production. In addition to cGAS, several DNA sensors, including the receptors IFI16, DNA-PK, DDX41, DAI, and hnRNPA2B1, also induce type I IFN production through the STING–TBK1–IRF3 axis. However, RNA Pol-III regulates type I IFN induction through the RIG-1/MAVS signaling pathway. Once bound to AT-rich dsDNA, RNA Pol-III will convert this DNA to 5′-triphosphate dsRNA (5′-ppp-dsRNA), which is recognized by RIG-I and interacts with MAVS to mediate type I IFN production. Aside from their role in activating IRF3, a few sensors are also involved in activating IRF7. DHX36 binds to CpG-DNA via its DEAH domain and leads to the activation of IRF7 and the release of IFN-α. In addition to IFN signaling, the cytosolic sensors cGAS and DHX9 and the endosomal receptor TLR9 can activate NF-κB signaling. After viral invasion and DNA recognition, TLR9 recruits MyD88, which induces the formation of the IRAK4/IRAK1/TRAF3/IKKα complex. This complex then triggers the activation of the NF-κB pathway and IRF7, which in turn promotes the release of proinflammatory cytokines and IFN-α. DHX9 binds to CpG-DNA and activates the IRF7 pathway, promoting the release of IFN-α
Paper: The Interplay between KSHV Infection and DNA-Sensing Pathways. Chunyan Han, et al. Viruses. 2024 May;16(5). PMC11125855, F1
Pathway figure: Intracellular DNA sensors involved in the activation of IFN signaling and the NFKB pathway
